Type: synthetic organic

Targets:
- NK1 receptor [TACR1] (antagonist; pKi 9.1; human; PMID 8630576)
- NK2 receptor [TACR2] (antagonist; pKi 6.1; human; PMID 11937780)

Ligand: FK-888